MNXR204577: reaction in the MetaNetX namespace

Reaction: N-acylsphingosine + NADPH = dihydroceramide + NADP(+)
Not balanced or not checked.

The same reaction in each source database:
- VMH DHCRD1: Nicotinamide adenine dinucleotide phosphate + dihydroceramide => h + Nicotinamide adenine dinucleotide phosphate - reduced + N-acylsphingosine
